Reaction catalysed:
- naphthalene + NADH + O2 + H(+) = (1R,2S)-1,2-dihydronaphthalene-1,2-diol + NAD(+)
Rhea reactions: naphthalene + NADH + O2 + H(+) = (1R,2S)-1,2-dihydronaphthalene-1,2-diol + NAD(+) (RHEA:19173)
Cofactors recorded on its proteins: [2Fe-2S] cluster (5), Fe(2+) (5)
Pathways recorded on its proteins:
- Aromatic compound metabolism; naphthalene degradation (5)

Swiss-Prot proteins (5 in 5 organisms):
- Pseudomonas aeruginosa: ndoB (Q51494)
- Pseudomonas fluorescens: ndoB (O07824)
- Pseudomonas putida (Arthrobacter siderocapsulatus): ndoB (P0A110)
- Pseudomonas sp. (strain C18): doxB (P0A111)
- Ralstonia sp: nagAc (O52382)

This is EC 1.14.12.12, naphthalene 1,2-dioxygenase.
Class: Oxidoreductases (EC 1.-.-.-) > Acting on paired donors, with incorporation or reduction of molecular oxygen. The oxygen incorporated need not be derived from O2 (EC 1.14.-.-) > With NADH or NADPH as one donor, and incorporation of two atoms of oxygen into one donor (EC 1.14.12.-)
Comments:
- Comprises a multicomponent system, containing a reductase that is an iron-sulfur flavoprotein (FAD; EC 1.18.1.3), an iron-sulfur oxygenase, and ferredoxin.
